FLNA (Homo sapiens): relations recorded in Comparative Toxicogenomics Database
Pathway Commons computed the links between genes from records about chemicals. Many just mean that two genes share a chemical or a treatment in the cited papers.

FLNA has its expression controlled by ESR2 [PMID 20884965]; FGF2 [PMID 37664457]; NAT10 [PMID 35877022]; NOG [PMID 27188386]; TGFB1 [PMID 30165855].
FLNA has its state changed by ABCB1 [PMID 25728017, 28903495]; AKT1 [PMID 10775444, 12198493, 15024089, 15228085, 16442073, 18088087 and 55 more]; ALAD [PMID 16341691, 19515364, 20510440, 28903495, 30025905, 30081045]; ALDH2 [PMID 28212632, 28903495]; AQP7 [PMID 11972053, 32406909]; AQP9 [PMID 11972053, 19341753, 32406909]; AS3MT [PMID 28537708, 32406909]; BACH1 [PMID 28903495, 36096218]; CTSL [PMID 23968587, 32406909]; FLOT1 [PMID 22669515, 25895662]; FLOT2 [PMID 22669515, 25895662]; GCLM [PMID 25728017, 28903495]; GSTO1 [PMID 16930657, 32406909]; GSTT1 [PMID 25728017, 28903495]; HECTD4 [PMID 28212632, 28903495]; MT2A [PMID 22005883, 28903495]; MYL2 [PMID 28212632, 28903495]; OGA; PNP [PMID 12928150, 19248796, 32406909]; SLC11A2 [PMID 25483413, 28903495]; SLC4A7 [PMID 17687451, 28903495]; SLCO1B1 [PMID 16479312, 32406909]; STIM1 [PMID 24953315, 28903495]; TRPC1 [PMID 24953315, 28903495]; VDR [PMID 19515364, 20692022, 23433214, 28903495].
FLNA is affected by (-)-epigallocatechin 3-gallate [PMID 31195006]; 1-chloro-2,4-dinitrobenzene; 17beta-estradiol [PMID 19698761, 30165855, 31614463, 32622090]; 2,3,7,8-tetrachlorodibenzodioxine [PMID 11489354, 21570461, 22574217]; 2-palmitoylglycerol [PMID 37199045]; Aflatoxin B2 alpha [PMID 30157460]; Bisphenol B [PMID 34186270]; CGP 52608 [PMID 28238834]; Copper [PMID 30911355]; FR900359 [PMID 37730182]; Glyphosate [PMID 31295307]; N-acetyl-L-cysteine [PMID 25944616]; Rosiglitazone [PMID 19556978]; Selenium [PMID 19244175]; Vitamin E [PMID 19244175]; acrolein [PMID 32845096]; afimoxifene [PMID 19698761]; aflatoxin B1 [PMID 30157460]; all-trans-retinoic acid [PMID 33167477]; antimycin A [PMID 33512557]; arsenic trichloride [PMID 25944616]; arsenite(3-) [PMID 32406909]; artenimol; atrazine [PMID 22378314]; benzene [PMID 33064461].
FLNA is affected by benzo[a]pyrene [PMID 22228805, 27901495, 32234424]; benzo[e]pyrene [PMID 30157460]; bisphenol A [PMID 25181051, 30903817, 31601247, 34186270, 35999755, 37567409]; bisphenol F [PMID 34186270]; cadmium atom [PMID 29741670]; caffeine [PMID 35688186]; chelator [PMID 30911355]; cisplatin [PMID 27392435]; cobalt dichloride [PMID 19320972, 19376846]; copper(II) sulfate [PMID 19549813]; coumarin [PMID 35688186]; crocidolite asbestos [PMID 29553831]; cyclosporin A [PMID 20106945, 25562108]; deguelin [PMID 33512557]; dichloroacetic acid [PMID 33405312]; dicrotophos [PMID 28302478]; dorsomorphin [PMID 27188386]; doxorubicin [PMID 29385562, 29803840]; ellagic acid [PMID 12002526]; enzyme inhibitor [PMID 23301498]; ethanol [PMID 29432896]; genistein [PMID 20884965]; graphite [PMID 22157353]; hydrogen peroxide [PMID 25944616]; iron dichloride [PMID 35984750].
FLNA is affected by isotretinoin [PMID 20436886]; ivermectin [PMID 32959892]; lead(0) [PMID 28903495]; methapyrilene [PMID 30157460]; nickel sulfate [PMID 18651567]; ozone [PMID 32845096]; paracetamol [PMID 17585979, 29067470, 29246445]; pentanal [PMID 26079696]; phenylmercury acetate [PMID 26272509, 27188386]; picoxystrobin [PMID 33512557]; potassium chromate [PMID 22714537]; propanal [PMID 26079696]; quercetin [PMID 21632981]; ribonucleotide; rotenone [PMID 33512557]; silicon dioxide [PMID 25895662]; tebuconazole [PMID 30458266]; tebufenpyrad [PMID 33512557]; temozolomide [PMID 31758290]; thifluzamide [PMID 33512557]; toluene [PMID 33064461]; triphenyltin analog [PMID 31634547]; urethane [PMID 28818685]; valproic acid [PMID 23179753, 29154799]; wortmannin [PMID 25944616].
FLNA is affected by xylitol [PMID 32275922].
FLNA is in a complex with AKT1; G3BP1; RORA.